Urokinase pathway model
Mechanisms of Severe Acute Respiratory Syndrome Coronavirus-Induced Acute Lung Injury. Lisa E. Gralinski, et al. mBio. 2013 Jul-Aug;4(4):e00271-13. PMC3747576, F6

Urokinase pathway model. (A) Representation of the unperturbed urokinase pathway signaling pathway. (B) Without the presence of Serpine1, an inhibitor of both PLAU/urokinase and PLAT/tPA, there is increased cleavage of plasminogen into the active plasmin and thus increased breakdown of fibrin clots and hemorrhage compared to an unperturbed system. Red T shapes indicate inhibition, and blue arrows indicate activation.

Candidate Homo sapiens genes, from OCR of the figure and alias matching: PLAT, PLG, SERPINE1, PLAU
